NDEL1
Organism: Homo sapiens
Identifier: Q9GZM8
Protein name: Nuclear distribution protein nudE-like 1

Regulation collected from pathway and interaction resources:
DISC1 (Disrupted in schizophrenia 1 protein) activates NDEL1 [DIP, HINT, HPRD, IntAct, Lit-BM-17, SIGNOR, SPIKE; PMID 20880836, 12506198, 12812986, 14962739, 33961781, 29961565, 31413325, 17043677, 17202468, 17145710]
PAFAH1B1 (Platelet-activating factor acetylhydrolase IB subunit beta) activates NDEL1 [HINT, HPRD, IntAct, Lit-BM-17, SIGNOR, SPIKE; PMID 10931877, 11163260, 12796778, 12885786, 33961781, 14970193, 19622634, 27173435, 11163259, 17145710]
AURKA (Aurora kinase A) activates (majority of sources) or inhibits NDEL1 [NCI-PID, PhosphoPoint, PhosphoSite, RLIMS-P, SIGNOR, SPIKE, Sparser, Wang, iPTMnet; PMID 17060449, 15687499, 17545617, 19724260, 20141511, 20688183, 22864622, 33451333]
CDK5 (Cyclin-dependent kinase 5) activates NDEL1 [HPRD, HPRD-phos, PhosphoPoint, PhosphoSite, REACH, SIGNOR, Sparser, Wang, iPTMnet, phosphoELM; PMID 12796778, 18669648, 19413330, 20068231, 17242355, 18809722, 24785679, 26944284]
CDK1 (Cyclin-dependent kinase 1) activates NDEL1 [HPRD, NetworKIN, PhosphoSite, REACH, RLIMS-P, SIGNOR, SPIKE, Sparser, dbPTM, iPTMnet, phosphoELM; PMID 17570479, 12556484, 18347064, 18809722, 24785679, 17060449, 18669648]
YWHAE (14-3-3 protein epsilon) activates NDEL1 [HINT, HPRD, Lit-BM-17, SIGNOR, SPIKE; PMID 12796778, 30217970, 17202468, 16189514]
MAPK1 (Mitogen-activated protein kinase 1) activates NDEL1 [HPRD, NetworKIN, PhosphoSite, SIGNOR, dbPTM, iPTMnet, phosphoELM; PMID 17570479, 12556484, 18669648]
CCND1+CDK6 complex activates NDEL1 [SIGNOR; PMID 12796778]
CDK5+CDK5R1 complex activates NDEL1 [SIGNOR; PMID 12796778]
CDK6 (Cyclin-dependent kinase 6) acts on NDEL1 [SIGNOR; PMID 12796778]
PPP4C (Serine/threonine-protein phosphatase 4 catalytic subunit) inhibits NDEL1 [DEPOD, SIGNOR; PMID 18347064]
ZDHHC2 (Palmitoyltransferase ZDHHC2) acts on NDEL1 [dbPTM; PMID 19927128]
AR (Androgen receptor) regulates transcription of NDEL1 [HTRIdb; PMID 20610535]
Phosphorylation at Ser198 by CDK5 [HPRD, KEA, PhosphoSite, SIGNOR; PMID 12796778, 19413330]
Dephosphorylation at Thr219 by PPP4C [DEPOD, SIGNOR; PMID 18347064]
Phosphorylation at Thr219 by CDK5 [HPRD, KEA, PhosphoSite, REACH, SIGNOR, Sparser, phosphoELM; PMID 12796778, 18669648, 20068231, 17242355, 24785679, 26944284]; CDK5R1 [HPRD, KEA, PhosphoSite, REACH, SIGNOR, Sparser, phosphoELM; PMID 12796778, 18669648, 20068231, 17242355, 24785679, 26944284]; CDK1 [HPRD, KEA, PhosphoSite, REACH, RLIMS-P, SIGNOR, Sparser, dbPTM, phosphoELM; PMID 17570479, 18347064, 24785679, 12556484, 18669648]; MAPK1 [HPRD, KEA, PhosphoSite, REACH, RLIMS-P, SIGNOR, Sparser, dbPTM, phosphoELM; PMID 17570479, 18347064, 24785679, 12556484, 18669648]; PPP4C [SIGNOR; PMID 18347064]
Phosphorylation at Ser231 by CDK5 [HPRD, KEA, PhosphoSite, REACH, SIGNOR, Sparser; PMID 12796778, 18809722, 26944284]
Phosphorylation at Ser242 by CDK1 [HPRD, KEA, PhosphoSite, SIGNOR, dbPTM; PMID 17570479, 12556484]; CDK5 [HPRD, KEA, PhosphoSite, SIGNOR; PMID 12796778, 20068231]
Phosphorylation at Thr245 by CDK1 [HPRD, KEA, PhosphoSite, REACH, SIGNOR, dbPTM, phosphoELM; PMID 17570479, 24785679, 12556484, 18669648]; MAPK1 [HPRD, KEA, PhosphoSite, REACH, SIGNOR, dbPTM, phosphoELM; PMID 17570479, 24785679, 12556484, 18669648]; CDK5 [HPRD, KEA, PhosphoSite, REACH, phosphoELM; PMID 12796778, 18669648, 20068231, 24785679]; CCND1 [SIGNOR; PMID 12796778]; CDK6 [SIGNOR; PMID 12796778]
Phosphorylation at Ser251 by AURKA [KEA, NCI-PID, RLIMS-P, SIGNOR, Sparser; PMID 17060449, 15687499, 17545617, 19724260, 20141511, 20688183, 22864622, 33451333]
Palmitoylation at Cys273 by ZDHHC2 [dbPTM; PMID 19927128]
Binding partners, no direction known: BORCS6 [HINT, HuRI, IntAct; PMID 33961781, 32296183]; BRK1 [HINT, HuRI, IntAct; PMID 33961781, 31413325, 32296183, 32814053]; CCSER1 [HINT, IntAct, SPIKE; PMID 33961781, 17043677, 31413325]; CCSER2 [HINT, IntAct, SPIKE; PMID 33961781, 17043677, 31413325, 17145710]; CENPF [HINT, IntAct, Lit-BM-17, SPIKE; PMID 17600710, 17043677, 31413325, 17145710]; DIXDC1 [HINT, IntAct, SPIKE; PMID 33961781, 17043677, 31413325, 17145710]; DYNC1I1 [HINT, SPIKE; PMID 19927128, 22159412]; IMMT [DIP, IntAct, Lit-BM-17; PMID 20880836]; KRT40 [HINT, IntAct; PMID 33961781, 25416956]; MAGEA11 [HPRD, SPIKE; PMID 16189514]; MBIP [HPRD, SPIKE; PMID 16189514]; MIS18A [HuRI, IntAct, SPIKE; PMID 17043677, 31413325, 32296183, 17145710]; NDE1 [HINT, IntAct; PMID 33961781, 22843697]; NDEL1 [DIP, HINT, HuRI, IntAct; PMID 17997972, 10931877, 22843697, 25416956, 32296183]; TACC3 [HINT, HuRI, Wang; PMID 17060449]; TRAF3IP3 [HuRI, IntAct; PMID 25416956, 32296183]; TRIM27 [HINT, HuRI, IntAct; PMID 33961781, 25416956, 32296183]; USP2 [HuRI, IntAct; PMID 25416956, 32296183]; XPA [HuRI, IntAct; PMID 25416956, 32296183]; YWHAG [SPIKE; PMID 20936779]; ZNF490 [HuRI, IntAct; PMID 25416956, 32296183]; ZNF599 [HuRI, IntAct; PMID 25416956, 32296183]; ZNF844 [HuRI, IntAct; PMID 25416956, 32296183]

Intercellular roles and location: intracellular, intracellular intercellular related